# rhamnolipid biosynthesis (PWY-6648)

Organism: Pseudomonas aeruginosa PAO1
Source: PAMDB

## Proteins
rhamnosyltransferase chain A (rhlA, PA3479); ATP-dependent RNA helicase rhlB (rhlB, PA3478); rhamnosyltransferase 2 (rhlC, PA1130)

## Metabolites
Hydrogen ion; Water; dTDP-β-L-rhamnose; dTDP